Category: Cytosol;Nuclear membrane;Nucleoplasm
Organism: Homo sapiens
Source: HPA subcellular, additional location

Members (2):
AP3B1, LRRK2